NFKB pathway regulates inflammation, dendritic cell (DC) development and function, and thymic selection and regulatory T cell production
The TRAF6-NFκB signaling pathway in autoimmunity: not just inflammation. Ranjeny Thomas. Arthritis Res Ther. 2005;7(4):170-173. PMC1175050, F1

The NFκB pathway regulates inflammation, dendritic cell (DC) development and function, and thymic selection and regulatory T cell production. The pathway is described in the text. Deficient strains marked in red display defects in thymic organization and negative selection with increased numbers of peripheral autoreactive T cells. The two main NFκB activation pathways are marked in blue. IL, interleukin; IRAK, IL-1 receptor-associated kinase; MAPK, mitogen-activated protein kinase; mTEC, medullary thymic epithelial cell; NFκB, nuclear factor κB; NIK, NFκB inhibitory kinase; TLR, toll-like receptor; TNF, tumor necrosis factor; TRAF6, TNF receptor associated factor 6.

Text mining of the figure suggests these Homo sapiens genes: CD40, MYD88, TRAF6, RELB, JUN, FOS, TNF
